3,5-dihydroxy-4'-methoxystilbene
Rattus norvegicus, Comparative Toxicogenomics Database, MeSH C439024

Effects on cell and tissue processes:
- 3,5-dihydroxy-4'-methoxystilbene inhibits the reaction [iron(II)-ascorbic acid complex results in increased lipid oxidation], in Microsomes, Liver (PMID 11316812)
- 3,5-dihydroxy-4'-methoxystilbene inhibits the reaction [[iron(II)-ascorbic acid complex results in increased lipid oxidation] which results in increased abundance of Thiobarbituric Acid Reactive Substances], in Microsomes, Liver (PMID 11316812)
- 3,5-dihydroxy-4'-methoxystilbene results in decreased xenobiotic metabolic process, in Hepatocytes, Cell Line, Tumor (PMID 27159630)
- [3,5-dihydroxy-4'-methoxystilbene results in decreased xenobiotic metabolic process] which results in decreased alkylation of 3-cyano-7-ethoxycoumarin, in Hepatocytes, Cell Line, Tumor (PMID 27159630)
